EC 3.1.3.8: 3-phytase (BRENDA) (part 12 of 16)
Reaction: myo-inositol hexakisphosphate + H2O = 1D-myo-inositol 1,2,4,5,6-pentakisphosphate + phosphate

Wang, Y.; Ye, X.; Ding, G.; Xu, F. Overexpression of phyA and appA genes improves soil organic phosphorus utilisation and seed phytase activity in Brassica napus (2013), PLoS ONE, 8, e60801.
Organisms: Aspergillus niger
Protein: phyA (P34752)
Function: physiological function (transgenic expression in Brassica napus with a signal peptide sequence. Transgenic lines exhibit significantly higher exuded phytase activity when compared to wild-type controls. Transgenic Brassica napus has significantly improved phosphate uptake and plant biomass. Seed yields of transgenic increase by 20.9% when compared to wild-type. When phytate is used as the sole phosphate source, phosphate accumulation in seeds increases by 20.6. Phytase activities in transgenic canola seeds range from 1,138 to 1,605 U/kg seeds, while no phytase activity is detected in wild-type seeds. Phytic acid content in seeds is significantly lower than in wild-type)
Names used: 3-phytase A

Ariza, A.; Moroz, O.V.; Blagova, E.V.; Turkenburg, J.P.; Waterman, J.; Roberts, S.M.; Vind, J.; Sj?holm, C.; Lassen, S.F.; De Maria, L.; Glitsoe, V.; Skov, L.K.; Wilson, K.S. Degradation of phytate by the 6-phytase from Hafnia alvei: a combined structural and solution study (2013), PLoS ONE, 8, e65062.
Organisms: Hafnia alvei, Yersinia kristensenii
Protein: phyA (H9TUK5) [Hafnia alvei]; phyA (H9TUK6) [Yersinia kristensenii]
Substrates and products: enzyme is a 6-phytase, EC 3.1.3.26. Major degradation product is DL-inositol 1,2,3,4,5-pentaphosphate [Hafnia alvei, Yersinia kristensenii]; myo-inositol hexakisphosphate + H2O -> DL-inositol 1,2,4,5,6-pentaphosphate + phosphate (product: 10-14% of product) [Hafnia alvei, Yersinia kristensenii]
Variants: T308A (5% of the specific activity of wild-type) [Hafnia alvei]
pH optimum: 4-4.5 [Hafnia alvei, Yersinia kristensenii]
Temperature optimum: 55 °C [Yersinia kristensenii]; 65 °C [Hafnia alvei]
Thermal stability: 57 °C (melting temperature) [Yersinia kristensenii]; 70 °C (melting temperature) [Hafnia alvei]
Crystal structure: apo-enzyme, to 1.9 A resolution, and in complex with substrate analogue myo-inositiol hexakissulfate, to 1.59 A resolution. The substrate analogue is coordinated by residues Arg18, His19, Arg22, Thr25, Lys26, His128, Thr219, His306, Asp307 and a number of water molecules. The Nepsilon2 atom of the catalytic nucleophile, His19, lies 3.2 A from S6 of the analogue and is in-line with the S-O bond from the inositol ring. The OD1 atom of Asp307, the proton donor, forms an H-bond with the oxygen at position 6 of the inositol ring [Hafnia alvei]; in complex with phosphate, to 1.9 A resolution [Yersinia kristensenii]
Purification: recombinant protein [Hafnia alvei, Yersinia kristensenii]
Names used: PhyA [Hafnia alvei, Yersinia kristensenii]

Lee, S.H.; Cho, J.; Bok, J.; Kang, S.; Choi, Y.; Lee, P.C. Characterization, gene cloning, and sequencing of a fungal phytase, PhyA, from Penicillium oxalicum PJ3 (2015), Prep. Biochem. Biotechnol., 45, 336-347.
Organisms: Penicillium oxalicum
Protein: phyA (Q6YNE9)
Substrates and products: myo-inositol hexakisphosphate + H2O -> myo-inositol 1,2,4,5,6-pentakisphosphate + phosphate
Inhibitors (-): Ca2+ (strong); Cu2+ (strong); phenylmethylsulfonyl fluoride (strong); Zn2+ (strong)
Subunits: x * 65000, SDS-PAGE
Molecular weight: 65000 Da (x * 65000, SDS-PAGE)
pH optimum: 4.5
Temperature optimum: 55 °C
Names used: PhyA

Noorbatcha, I.A.; Sultan, A.M.; Salleh, H.M.; Amid, A. Understanding thermostability factors of Aspergillus niger PhyA phytase: a molecular dynamics study (2013), Protein J., 32, 309-316.
Organisms: Aspergillus niger
Protein: phyA (P34752)
Variants: A35E/P42S/Q168R/T248R (thermostable mutant. Molecular dynamics simulation and comparison with wild-type show that among secondary structure elements, loops have the most impact on the thermal stability of Aspergillus niger phytase. In addition, the location rather than the number of hydrogen bonds has an important contribution to thermostability. Salt bridges may have stabilizing or destabilizing effect on the enzyme and influence its thermostability accordingly)
Crystal structure: molecular dynamics simulation and comparison between wild-type and thermostable mutant A35E/P42S/Q168R/T248R show that among secondary structure elements, loops have the most impact on the thermal stability of Aspergillus niger phytase. In addition, the location rather than the number of hydrogen bonds has an important contribution to thermostability. Salt bridges may have stabilizing or destabilizing effect on the enzyme and influence its thermostability accordingly

Ushasree, M.V.; Vidya, J.; Pandey, A. Replacement P212H altered the pH-temperature profile of phytase from Aspergillus niger NII 08121 (2015), Appl. Biochem. Biotechnol., 175, 3084-3092 .
Organisms: Aspergillus niger, Aspergillus niger NII 08121
Protein: G8GYH6 [Aspergillus niger, Aspergillus niger NII 08121]
Natural substrates and products: myo-inositol hexakisphosphate + H2O -> 1D-myo-inositol 1,2,4,5,6-pentakisphosphate + phosphate [Aspergillus niger, Aspergillus niger NII 08121]
Function: three-dimensional structure analysis of wild-type phytase and mutants P212H, T255E, S238D, G377T, and D461N [Aspergillus niger]
Variants: D461N (site-directed mutagenesis, the mutant exhibits a two-peak ppH profile with optima at pH 2.5 and pH 6.0) [Aspergillus niger]; G377T (site-directed mutagenesis, the mutant exhibits a two-peak ppH profile with optima at pH 2.5 and pH 6.0) [Aspergillus niger]; protein engineering is carried out to shift the pH optimum of a thermostable Aspergillus fumigatus phytase to acidic range. The wild enzyme exhibits enhanced activities at pH 2.5 and pH 5.5. Mutants D461N, G377T, T255E, and S238D retain bi-peak pH profiles, but there is an observed enhancement in activity at pH 6.0 compared to pH 5.5. Mutant P212H exhibits enhancement in activity at pH 3.0-3.5 compared to the wild-type enzyme [Aspergillus niger]; three-dimensional structure analysis of wild-type phytase and mutants P212H, T255E, S238D, G377T, and D461N [Aspergillus niger]; P212H (site-directed mutagenesis, the mutant exhibits a two-peak ppH profile with optima at pH 3.2 and pH 5.5. The substitution of histidine at position 212 has remarkable effect on pH and temperature properties of the enzyme) [Aspergillus niger]; P212H (site-directed mutagenesis, the mutant shows altered the pH optimum shifted from pH 2.5 to pH 3.2 and a decrease in thermostability compared to wild-type enzyme, the mutant exhibits a two-peak pH profile with optima at pH 3.2 and pH 5.5) [Aspergillus niger]; S238D (site-directed mutagenesis, the mutant exhibits a two-peak ppH profile with optima at pH 2.5 and pH 6.0) [Aspergillus niger]; T255E (site-directed mutagenesis, the mutant exhibits a two-peak ppH profile with optima at pH 2.0 and pH 6.0) [Aspergillus niger]
Subunits: three-dimensional structure analysis of wild-type phytase and mutants P212H, T255E, S238D, G377T, and D461N [Aspergillus niger]
pH optimum: 2.5 (optimum 1, wild-type enzyme) [Aspergillus niger]; 5.5 (optimum 2, wild-type enzyme) [Aspergillus niger]
pH range: mutant enzymes pH profiles, overview [Aspergillus niger]; mutants D461N, G377T, T255E and S238D retain bi-peak pH profiles, but there is an observed enhancement in activity at pH 6.0 compared to pH 5.5. Mutant P212H exhibits enhancement in activity at pH 3.0-3.5 compared to the wild-type enzyme [Aspergillus niger]; 2.5 (wild-type enzyme exhibits high activity at, bi-peak profile) [Aspergillus niger]; 5.5 (wild-type enzyme exhibits high activity at, bi-peak profile) [Aspergillus niger]
Temperature optimum: 55 °C (recombinant wild-type and mutant enzymes) [Aspergillus niger]; 55 °C (wild-type enzyme and mutant P212H) [Aspergillus niger]
Cloning: gene phyA, the mutants are constructed and expressed in Kluyveromyces lactis strain GG799, the enzymes are secreted [Aspergillus niger]; recombinant expression of wild-type and mutant enzymes in Kluyveromyces lactis strain GG799, the enzymes are secreted [Aspergillus niger]
Purification: recombinant mutant enzymes from Kluyveromyces lactis strain GG799 culture supernatant by lyophilization, anion exchange chromatography, and hydrophobic interaction chromatography [Aspergillus niger]; recombinant wild-type and mutant enzymes from Kluyveromyces lactis strain GG799 culture supernatant by lyophilization, anion exchange chromatography, and hydrophobic interaction chromatography [Aspergillus niger]
Names used: PhyA [Aspergillus niger]; phytase A [Aspergillus niger]

Xu, W.; Shao, R.; Wang, Z.; Yan, X. Improving the neutral phytase activity from Bacillus amyloliquefaciens DSM 1061 by site-directed mutagenesis (2015), Appl. Biochem. Biotechnol., 175, 3184-3194 .
Organisms: Bacillus amyloliquefaciens, Bacillus amyloliquefaciens DSM 1061
Protein: F4ZE79 [Bacillus amyloliquefaciens, Bacillus amyloliquefaciens DSM 1061]
Natural substrates and products: myo-inositol hexakisphosphate + H2O -> 1D-myo-inositol 1,2,4,5,6-pentakisphosphate + phosphate [Bacillus amyloliquefaciens, Bacillus amyloliquefaciens DSM 1061]
Substrates and products: usage of chromogenic agent containing 1:3 mixture of 100 g/l ammonium molybdate, and 0.785 g/l ammonium metavanadate in 15% HNO3 for the phosphate product detection in enzyme assay [Bacillus amyloliquefaciens, Bacillus amyloliquefaciens DSM 1061]; myo-inositol hexakisphosphate + H2O -> 1D-myo-inositol 1,2,4,5,6-pentakisphosphate + phosphate (i.e. phytate) [Bacillus amyloliquefaciens, Bacillus amyloliquefaciens DSM 1061]
Metals and ions: Ca2+ (activates) [Bacillus amyloliquefaciens]
KM: Michaelis-Menten kinetics [Bacillus amyloliquefaciens]
Specific activity: 15.3 µmol/min/mg (about, purified recombinant His-tagged wild-type PhyC, pH 7.0, 65°C) [Bacillus amyloliquefaciens]; 17.88 µmol/min/mg (purified recombinant His-tagged mutant S197E, pH 7.0, 65°C) [Bacillus amyloliquefaciens]; 20.64 µmol/min/mg (purified recombinant His-tagged mutant D148E, pH 7.0, 65°C) [Bacillus amyloliquefaciens]
Function: Bacillus phytases exhibit their desirable activity profile at neutral pH. They have higher thermal stability, and strict substrate specificity for the calcium-phytate complex than that of acidic phytase. Molecular model of phytase constructed by homology modeling method using the structure with PDB ID 2POO as template, overview [Bacillus amyloliquefaciens]; physiological function (phytase hydrolyzes phytate (myo-inositol 1,2,3,4,5,6-hexakisphosphate, IP6) and its salts present in cereals and legumes to release inorganic phosphate. It contributes to the removal of phytate, an anti-nutritional factor in feed, and thereby increases the bioavailability of phosphate, minerals, protein, and starch) [Bacillus amyloliquefaciens]
Variants: D148E (site-directed mutagenesis, mutation on the surface, the specific activity of mutant D148E increases by about 35% over a temperature range of 40-75°C at pH 7.0 compared to wild-type. The mutant enzyme shows a much higher thermostability than the wild-type phytase) [Bacillus amyloliquefaciens]; D52E (site-directed mutagenesis, mutation in the active site, the mutation leads to significant loss of specific activity of the mutant compared to wild-type enzyme, probably because that the side chain of residue D52 is involved in formation of octahedral coordination shells with bridging water molecules in the active site) [Bacillus amyloliquefaciens]; N156E (site-directed mutagenesis, mutation on the surface, the mutation leads to significant loss of specific activity of the mutant compared to wild-type enzyme. The mutation site N156 is in the vicinity of residue Y159 which coordinates with Ca2+ by its hydroxyl group. The substitution of Glu for N156 may indirectly change the micro-environment around residue Y159, leading to the reduction in activity of phytase) [Bacillus amyloliquefaciens]; S197E (site-directed mutagenesis, mutation on the surface, the specific activity of mutant S197E increases by about 13% over a temperature range of 40-75°C at pH 7.0 compared to wild-type. The mutant enzyme shows a much higher thermostability than the wild-type phytase) [Bacillus amyloliquefaciens]
Subunits: x * 41000, about, recombinant His6-tagged enzyme, SDS-PAGE [Bacillus amyloliquefaciens]; molecular model of phytase constructed by homology modeling method, overview [Bacillus amyloliquefaciens]
pH optimum: 7 (assay at) [Bacillus amyloliquefaciens]
Temperature optimum: 60 °C (recombinant mutants N156E and D52E) [Bacillus amyloliquefaciens]; 65 °C (recombinant wild-type and mutants D148E and S197E) [Bacillus amyloliquefaciens]
Cloning: gene phyC, sequence comparisons, recombinant overexpression of His6-tagged wild-type and mutant enzymes in Escherichia coli strain BL21(DE3) [Bacillus amyloliquefaciens]
Purification: recombinant His6-tagged wild-type and mutant enzymes from Escherichia coli strain BL21(DE3) by nickel affinity chromatography and dialysis [Bacillus amyloliquefaciens]
Application: agriculture (neutral phytase is used as a feed additive for degradation of anti-nutritional phytate in aquatic feed industry. Mutant phytases D148E and S197E with increased activities and thermostabilities have application potential as additives in aquaculture feed) [Bacillus amyloliquefaciens]; phytase has great potential applications not only in the areas of animal nutrition and resource conservation, but also in environmental protection and public health [Bacillus amyloliquefaciens]
Names used: neutral phytase [Bacillus amyloliquefaciens]; PhyC [Bacillus amyloliquefaciens]

Joshi, S.; Satyanarayana, T. Characteristics and applicability of phytase of the yeast Pichia anomala in synthesizing haloperoxidase (2015), Appl. Biochem. Biotechnol., 176, 1351-1369 .
Organisms: Wickerhamomyces anomalus
Protein: D3HIF3 (i.e. Pichia anomala or Hansenula anomala)
Natural substrates and products: myo-inositol hexakisphosphate + H2O -> 1D-myo-inositol 1,2,4,5,6-pentakisphosphate + phosphate
Substrates and products: vanadate exhibits competitive inhibition of phytase, making it bifunctional to act as haloperoxidase; myo-inositol hexakisphosphate + H2O -> 1D-myo-inositol 1,2,4,5,6-pentakisphosphate + phosphate (i.e. phytate)
Metals and ions: Ca2+ (activates slightly); no effect by KI, Mn2+, and Na+ at 1-10 mM, poor effect by Co2+ at 1-10 mM; Ni2+ (activates slightly)
Activators (+): acetone (30% activation at 5%); Benzene (20% activation at 10%); glycerol (20% activation at 5%); hexane (38% activation at 5%); NaN3 (30% activation at 10 mM); Thiourea (8% activation at 10 mM); Toluene (39% activation at 5%, 19% at 10%)
Inhibitors (-): 1-butanol (20% inhibition at 10%); 2,3-Butanedione (strong inhibition at 1-5 mM, complete inhibition at 10 mM); 2-mercaptoethanol (low inhibition at 1-10 mM); Ag2+ (complete inhibition at 5 mM); Al3+ (complete inhibition at 5 mM); amyl alcohol (complete inhibition at 10%); Ba2+; chloroform (53% inhibition at 5%, 92% at 10%); CTAB (complete inhibition at 1-10 mM); Cu2+ (low inhibition at 1-10 mM); diethyldicarbonate (complete inhibition at 1-10 mM); ethanol (65% inhibition at 10%); Fe2+; guanidinium hydrochloride (50% inhibition at 5 mM); Hg2+; iodoacetate (strong inhibition at 5-10 mM); Isopropanol (65-95% inhibition at 5-10%, respetively); L-Tartrate (inhibition mechanism, overview); no or poor inhibition by PMSF; N-bromosuccinimide (strong inhibition at 1-5 mM, complete inhibition at 10 mM); N-ethylmaleimide (low inhibition at 1-10 mM); Pb2+ (complete inhibition at 1 mM); SDS (complete inhibition at 1-10 mM); Sn2+ (complete inhibition at 1 mM); Sodium molybdate (strong inhibition at 5-10 mM); Urea (complete inhibition at 1-10 mM); vanadate (meta-vanadate and ortho-vanadate, exhibits competitive inhibition of phytase, making it bifunctional to act as haloperoxidase. Molecular docking supports vanadate to share its binding site with substrate phytate, molecular docking study and inhibition mechanism, overview. The active site of haloperoxidase shows close similarity with histidine acid phytases. Inhibition of phytase by vanadate can make the enzyme behave as a vanadate-dependent haloperoxidase provided phosphoesterase activity of the enzyme is shut down by the vanadate. The vanadate exists as an anion at pH 3.0 and possibly binds to the active site cleft of phytase, which has a cluster of positively charged amino acids arginine, lysine, and histidine below the isoelectric point (pI) of the enzyme. Upon molecular docking of metavanadate with the rPPHY, it was observed to interact with the same amino acid residues of the catalytic site, with which substrate interacts. Both inhibitor and substrate might sit into the catalytic cleft of the enzyme which is placed between conserved alpha/beta-domain and a variable alpha-domain of rPPHY. When bonding of the substrate/inhibitor was analyzed, it is found to form bonds with arginine (R70), arginine (R74), and aspartate (D344). Inhibition kinetics of phytase by metavanadate); Zn2+
KM: Michaelis-Menten kinetics
Function: evolution (the phytase of the yeast Pichia anomala is a histidine acid phosphatase based on signature sequences and catalytic amino acids); three-dimensional model of recombinant PPHY by homology modeling using the crystal structure of phytase chain A from Debaryomyces castellii (PDB ID 2gfiA) as template, inhibitor docking of sodium phytate, vanadate, and tartrate; physiological function (phytate present in cereals lowers bioavailability of minerals. The reduction of phytic acid content can lead to improvement in mineral availability, and thus mitigate antinutrient effects of phytic acid)
pH optimum: 7 (assay at)
Temperature optimum: 65 °C (assay at)
Temperature range: activation of phytase up to 60°C followed by inactivation at higher temperatures, kinetics overview
Thermal stability: 70-73 °C (melting temperature of the native phytase is 73°C, while that of the recombinant phytase is 70°C)
Cloning: gene pphy, sequence comparisons, subcloning in Escherichia coli XL10-Gold cells, expression in Pichia pastoris strain X33, the recombinant enzyme is secreted
Purification: recombinant extracellular enzyme from Pichia pastoris strain X33 cell culture medium by lyophilization, anion exchange chromatography, and gel filtration, to homogeneity
Application: agriculture (phytase is used as a feed additive for degradation of anti-nutritional phytate, the phytase from Wickerhamomyces anomalus has adequate thermostability for its applicability as a food and feed additive); food industry (the phytase from Wickerhamomyces anomalus has adequate thermostability for its applicability as a food and feed additive, applicability of recombinant PPHY in dephytinization of wheat bread, overview)
Names used: PPHY

Ranjan, B.; Singh, B.; Satyanarayana, T. Characteristics of recombinant phytase (rSt-Phy) of the thermophilic mold Sporotrichum thermophile and its applicability in dephytinizing foods (2015), Appl. Biochem. Biotechnol., 177, 1753-1766 .
Organisms: Thermothelomyces thermophilus, Thermothelomyces thermophilus ATCC 42464, Thermothelomyces thermophilus BCRC 31852, Thermothelomyces thermophilus DSM 1799
Protein: PHYA (O00107) (i.e. Sporotrichum thermophile or Thielavia heterothallica) [Thermothelomyces thermophilus, Thermothelomyces thermophilus ATCC 42464, Thermothelomyces thermophilus BCRC 31852, Thermothelomyces thermophilus DSM 1799]
Natural substrates and products: myo-inositol hexakisphosphate + H2O -> 1D-myo-inositol 1,2,4,5,6-pentakisphosphate + phosphate [Thermothelomyces thermophilus, Thermothelomyces thermophilus ATCC 42464, Thermothelomyces thermophilus BCRC 31852, Thermothelomyces thermophilus DSM 1799]
Metals and ions: Ba2+ (slight activation) [Thermothelomyces thermophilus]; Mg2+ (slight activation) [Thermothelomyces thermophilus]
Activators (+): butanol (slight activation) [Thermothelomyces thermophilus]; isoamyl alcohol (slight activation) [Thermothelomyces thermophilus]; poor activation by hexane [Thermothelomyces thermophilus]; Tween 20 (34% activation at 0.5%) [Thermothelomyces thermophilus]; Tween 40 (42% activation at 0.5%) [Thermothelomyces thermophilus]; Tween 80 (67.5% activation at 0.5%) [Thermothelomyces thermophilus]
Inhibitors (-): 2,3-Butanedione [Thermothelomyces thermophilus]; Al3+ [Thermothelomyces thermophilus]; benzyl alcohol (slight inhibition) [Thermothelomyces thermophilus]; Ca2+ (slight inhibition) [Thermothelomyces thermophilus]; Co2+ (slight inhibition) [Thermothelomyces thermophilus]; Cu2+ [Thermothelomyces thermophilus]; dithiothreitol (slight inhibition) [Thermothelomyces thermophilus]; ethanol (slight inhibition) [Thermothelomyces thermophilus]; Fe2+ [Thermothelomyces thermophilus]; Fe3+ [Thermothelomyces thermophilus]; guanidinium hydrochloride [Thermothelomyces thermophilus]; iodoacetate (slight inhibition) [Thermothelomyces thermophilus]; Mn2+ [Thermothelomyces thermophilus]; the enzyme is resistent against pepsin and trypsin, 95% of initial activity is retrieved after 1.0-h incubation in pepsin/trypsin. Poor inhibition by acetone, EDTA and 2-mercaptoethanol [Thermothelomyces thermophilus]; N-bromosuccinimide (slight inhibition) [Thermothelomyces thermophilus]; N-ethylmaleimide (slight inhibition) [Thermothelomyces thermophilus]; Na+ (slight inhibition) [Thermothelomyces thermophilus]; PMSF [Thermothelomyces thermophilus]; potassium iodide [Thermothelomyces thermophilus]; SDS (slight inhibition at 0.5%) [Thermothelomyces thermophilus]; Toluene (slight inhibition) [Thermothelomyces thermophilus]; Urea [Thermothelomyces thermophilus]; Woodward's reagent K [Thermothelomyces thermophilus]; Zn2+ [Thermothelomyces thermophilus]
KM: thermodynamics of the recombinant enzyme [Thermothelomyces thermophilus]; 0.143 mM for myo-inositol hexakisphosphate (recombinant enzyme, pH 5.0, 60°C) [Thermothelomyces thermophilus]; 0.156 mM for myo-inositol hexakisphosphate (native enzyme, pH 5.0, 60°C) [Thermothelomyces thermophilus]
kcat: 5100 s-1 for myo-inositol hexakisphosphate (recombinant enzyme, pH 5.0, 60°C) [Thermothelomyces thermophilus]
kcat/KM: 242.3 mM-1 s-1 for myo-inositol hexakisphosphate (native enzyme, pH 5.0, 60°C) [Thermothelomyces thermophilus]; 37207.6 mM-1 s-1 for myo-inositol hexakisphosphate (recombinant enzyme, pH 5.0, 60°C) [Thermothelomyces thermophilus]
Specific activity: 52.4 µmol/min/mg (purified native enzyme, pH 5.0, 60°C) [Thermothelomyces thermophilus]; 8000 µmol/min/mg (purified recombinant enzyme, pH 5.0, 60°C) [Thermothelomyces thermophilus]
Subunits: x * 53000, sequence calculation, x * 55000, recombinant His-tagged enzyme, SDS-PAGE, x * 90000, native enzyme, SDS-PAGE [Thermothelomyces thermophilus]
pH optimum: 5 (recombinant and native enzymes) [Thermothelomyces thermophilus]
Temperature optimum: 60 °C (recombinant and native enzymes) [Thermothelomyces thermophilus]
pI: 5.05 (sequence calculation) [Thermothelomyces thermophilus]
Thermal stability: 60 °C (purified recombinant His-tagged enzyme, pH 5.0, has a half-life of 4 h. Purified native enzyme, pH 5.0, has a half-life of 16 h) [Thermothelomyces thermophilus]; 80 °C (purified recombinant His-tagged enzyme, pH 5.0, has a half-life of 38 min. Purified native enzyme, pH 5.0, has a half-life of 1.5 h) [Thermothelomyces thermophilus]
Cloning: gene PHYA, construction of rSt-Phy gene using overlap extension PCR for removal of an intron, recombinant expression of His-tagged enzyme in Escherichia coli strain BL21 (DE3), subcloning in Escherichia coli strain DH5alpha [Thermothelomyces thermophilus]
Purification: recombinant refolded His-tagged enzyme from Escherichia coli strain BL21(DE3) by nickel affinity chromatography and dialysis [Thermothelomyces thermophilus]
Renaturation: recombinant enzyme from Escherichia coli inclusion bodies is solubilized by 6 M urea and 5 mM 2-mercaptoethanol in 100 mM Tris-HCl, pH 7.0. The cell-free lysate is added to the equilibrated resins and is kept for 1 h on a rocker. The recombinant protein bound to the column is refolded on the column by passing five column volumes of buffer A (6 M urea and 5 mM 2-mercaptoethanol in 100 mM Tris-HCl, pH 7.0) and buffer B (20% v/v glycerol and 5 mM 2-mercaptoethanol in 100 mM Tris-HCl, pH 7.0) in a linear gradient of 6.0 to 0.0 M urea [Thermothelomyces thermophilus]
Application: food industry (the recombinant enzyme rSt-Phy is useful in dephytinization of tandoori and naan (unleavened flat Indian breads), and bread, liberating soluble inorganic phosphate that mitigates anti-nutrient effects of phytic acid) [Thermothelomyces thermophilus]
Names used: 3-phytase A [Thermothelomyces thermophilus]; PhyA [Thermothelomyces thermophilus]; St-Phy [Thermothelomyces thermophilus]

Kumari, A.; Satyanarayana, T.; Singh, B. Mixed substrate fermentation for enhanced phytase production by thermophilic mould Sporotrichum thermophile and its application in beneficiation of poultry feed (2016), Appl. Biochem. Biotechnol., 178, 197-210 .
Organisms: Thermothelomyces thermophilus, Thermothelomyces thermophilus BJTLR50
Protein: V5M269 (solated from a soil sample collected from Rohtak, Haryana (India)) [Thermothelomyces thermophilus, Thermothelomyces thermophilus BJTLR50]
Natural substrates and products: myo-inositol hexakisphosphate + H2O -> 1D-myo-inositol 1,2,4,5,6-pentakisphosphate + phosphate [Thermothelomyces thermophilus, Thermothelomyces thermophilus BJTLR50]
Substrates and products: myo-inositol hexakisphosphate + H2O -> 1D-myo-inositol 1,2,4,5,6-pentakisphosphate + phosphate (i.e. phytase) [Thermothelomyces thermophilus, Thermothelomyces thermophilus BJTLR50]
Source tissue: mycelium (solid-state fermentation, optimization of enzyme phytase production by Sporotrichum thermophile, method, detailed overview. Maximum phytase production (1881.26 U/g dry mouldy residue) in 2.5% Tween 80, 1.0% yeast extract, and 48 h of incubation period. Phytase production in the mixed substrate (sugarcane bagasse and wheat bran) fermentation enhances 11.6fold over the initial production as a consequence of optimization. Phytase titres are sustainable in flasks, trays and column bioreactor (1796 to 2095 U/g dry mouldy residue), thus validating the model and the process for large-scale phytase production. When the yeast extract is replaced with corn steep liquor (2% w/v), a sustained enzyme titre (1890 U/g dry mouldy residue) is attained, making the process cost-effective. Among all the detergents, Tween 80 supports a higher phytase production than others. The enzyme efficiently liberates nutritional components from poultry feed (inorganic phosphate, soluble protein and reducing sugars) in a time-dependent manner) [Thermothelomyces thermophilus]
Names used: histidine acid phosphatase phytase (UniProt) [Thermothelomyces thermophilus]; PhyA [Thermothelomyces thermophilus]

Sato, V.S.; Jorge, J.A.; Guimaraes, L.H. Characterization of a thermotolerant phytase produced by Rhizopus microsporus var. microsporus biofilm on an inert support using sugarcane bagasse as carbon source (2016), Appl. Biochem. Biotechnol., 179, 610-624 .
Organisms: Rhizopus microsporus
Protein: var. microsporus, isolated from Brazilian soil
Natural substrates and products: myo-inositol hexakisphosphate + H2O -> 1D-myo-inositol 1,2,4,5,6-pentakisphosphate + phosphate
Substrates and products: 4-nitrophenyl phosphate + H2O -> 4-nitrophenol + phosphate; the phytase demonstrates high substrate specificity for sodium phytate. The enzyme also hydrolyzes 4-nitrophenyl phosphate, ATP, AMPc, glucose 6-phosphate, glucose 1-phosphate, and UDPG; myo-inositol hexakisphosphate + H2O -> 1D-myo-inositol 1,2,4,5,6-pentakisphosphate + phosphate (i.e. phytate)
Metals and ions: Ca2+ (activates 43% at 2 mM); Ca2+ (activates about 9% at 2 mM); Fe2+ (activates about 10% at 0.4 mM)
Activators (+): poor effect by EDTA at 1-2 mM
Inhibitors (-): arsenate; Co2+ (45% inhibition at 2 mM); Cu2+ (11.5% inhibition at 2 mM); KCl (50% inhibition at 2 mM); poor effect by EDTA at 1-2 mM; potassium phosphate (complete inhibition at 1-5 mM); Sodium phosphate (almost complete inhibition at 0.25-1.0 mM); Zn2+ (85% inhibition at 2 mM)
KM: 0.04 mM for 4-nitrophenyl phosphate (pH 5.0, 45°C); 0.72 mM for myo-inositol hexakisphosphate (pH 4.5, 45°C)
Specific activity: 2285 µmol/min/mg (purified enzyme, pH 4.5, 50°C)
Function: evolution (on the basis of the site at which phytate dephosphorization begins, phytases can be grouped into three classes: 3-phytases (EC 3.1.3.8), 6-phytases (EC 3.1.3.26), and 5-phytases (EC 3.1.3.72). The fungal phytases are included in the 3-phytases class, in which the dephosphorization starts at the third phosphate group. Because of their catalytic mechanism, the fungal phytases belong to the histidine acid phosphatase class); physiological function (phytases (myo-inositol hexakisphosphate phosphohydrolases) are enzymes that compose a special class of phosphatases. Phytases catalyze the hydrolysis of the phosphomonoester bonds of phytate (salts of myo-inositol 1,2,3,4,5,6-hexakis dihydrogen phosphate), releasing lower forms of myo-inositol and inorganic phosphates. Regulation of enzymatic synthesis by phosphate is coordinated by the PHO pathwa)
Expression: up-regulated (phytase production by Rhizopus microsporus var. microsporus biofilm is stimulated by the phosphorus source in the medium)
Localisation: extracellular
Source tissue: biofilm (thermotolerant phytase is produced by Rhizopus microsporus var. microsporus biofilm on an inert support using sugarcane bagasse as carbon source. The enzyme production is strictly regulated by the phosphorus content with optimal production at 0.5 mM of sodium phytate and KH2PO4)
Subunits: x * 35400, extracellular enzyme, SDS-PAGE
pH optimum: 4.5
pH range: 2-9 (over 70% of maximal activity within this range, profile overview)
Temperature optimum: 55 °C
Temperature range: 30-65 °C (over 50% of maximal activity within this range, profile overview)
Thermal stability: 30-40 °C (purified enzyme, highly stable at); 60 °C (purified enzyme, half-life is 115 min)
Purification: native enzyme 4.18fold by anion and cation exchange chromatography
Application: phytases show great potential for application in different sectors such as in animal nutrition, human nutrition, aquaculture, and pharmacology. These enzymes are considered as a green feed additive that can be used to neutralize the antinutritional effects of phytate, thereby increasing the bioavailability of phosphorus and other minerals. They also contribute to the reduction of environmental pollution by phosphorus
Names used: myo-inositol hexakisphosphate phosphohydrolase; RMPhy1

Chen, W.; Yu, H.; Ye, L. Comparative study on different expression hosts for alkaline phytase engineered in Escherichia coli (2016), Appl. Biochem. Biotechnol., 179, 997-1010 .
Organisms: Bacillus subtilis, Bacillus subtilis 168
Protein: phy (P42094) [Bacillus subtilis, Bacillus subtilis 168]
Natural substrates and products: myo-inositol hexakisphosphate + H2O -> 1D-myo-inositol 1,2,4,5,6-pentakisphosphate + phosphate [Bacillus subtilis, Bacillus subtilis 168]
Specific activity: 19.7 µmol/min/mg (purified recombinant enzyme mutant D24G/K70R/K111E/N121S, expressed in Escherichia coli, pH 7.0, 60°C) [Bacillus subtilis]; 22.7 µmol/min/mg (purified recombinant enzyme mutant D24G/K70R/K111E/N121S, expressed in Pichia pastoris, pH 7.0, 60°C) [Bacillus subtilis]; 30.4 µmol/min/mg (purified recombinant enzyme mutant D24G/K70R/K111E/N121S, expressed in Bacillus subtilis, pH 7.0, 60°C) [Bacillus subtilis]
Post-translational modification: glycoprotein (two potential N-glycosylated sites within the Asn-Xaa-Ser/Thr sequence are found in the phy168 phytase. High glycosylation degree of the proteins when expressed in Pichia pastoris strain GS115) [Bacillus subtilis]
Variants: D24G (site-directed mutagenesis, the Bacillus subtilis-expressed variant D24G shows 62.7, 68.3, and 17.9% higher specific activity than those expressed in Escherichia coli at pH 7.0, 60°C, pH 7.0, 37°C, and pH 4.5, 37°C, respectively. The specific activity of the Escherichia coli-expressed D24G at pH 7.0 and 37°C is improved by 40.3 % as compared with that of the wild-type, while the improvement is 91.9% in Bacillus subtilis and 82.2% in Pichia pastoris, respectively. Overall, the mutant's activity is increased compared to the wild-type) [Bacillus subtilis]; D24G/K70R/K111E/N121S (site-directed mutagenesis, the Bacillus subtilis-expressed variant D24G/K70R/K111E/N121S shows 54.1, 42.6, and 10.8% higher specific activity than those expressed in Escherichia coli at pH 7.0, 60°C, pH 7.0, 37°C, and pH 4.5, 37°C, respectively. Overall, the mutant's activity is significantly increased compared to the wild-type) [Bacillus subtilis]; K265E (site-directed mutagenesis, the mutant shows similar activity compared to wild-type) [Bacillus subtilis]; the specific activities of the Bacillus subtilis-expressed phy168 proteins are mostly higher than those of the corresponding phy168 enzymes expressed in Escherichia coli. The activties of wild-type and mutant enzymes vary dependent on conditions and expression system, overview [Bacillus subtilis]; S51A (site-directed mutagenesis. Overall, the mutant's activity is increased compared to the wild-type) [Bacillus subtilis]; S51A/K265E (site-directed mutagenesis, overall, the mutant's activity is increased compared to the wild-type) [Bacillus subtilis]
Subunits: x * 45000, Pichia pastoris-expressed Phy168 after deglycosylation, SDS-PAGE [Bacillus subtilis]
pH optimum: 7 (recombinant wild-type enzyme) [Bacillus subtilis]
Temperature optimum: 60 °C (recombinant wild-type enzyme) [Bacillus subtilis]
Temperature range: the highest activities of wild-type and D24G expressed in Pichia pastoris are achieved at 50°C and 55°C, decreased by 10°C and 5°C compared to those expressed in Escherichia coli, respectively. Temperature profiles of the mutants expressed in Pichia pastoris and Bacillus subtilis, overview [Bacillus subtilis]
Thermal stability: temperature profiles of the mutants expressed in Pichia pastoris and Bacillus subtilis [Bacillus subtilis]; 80 °C (pH 7.0, 37°C, 70% activity remains for the purified recombinant enzyme mutant expressed from Bacillus subtilis, 25% activity remains for the purified recombinant enzyme mutant expressed from Pichia pastoris, and 50% activity remains for the purified recombinant enzyme mutant expressed from Escherichia coli) [Bacillus subtilis]
Cloning: gene phy168, recombinant expression of wild-type and mutant enzymes in Bacillus subtilis strain WB800N, Escherichia coli TOP10 cells or strain BL21, and Pichia pastoris strain GS115, subcloning in Escherichia coli, evaluation of the best expression systems, overview. High glycosylation degree of the proteins when expressed in Pichia pastoris strain GS115, when the expression host is changed from Escherichia coli to Pichia pastoris, deglycosylation is conducted. The enzyme expressed in Pichia pastoris is secreted. Wild-type enzyme and the mutants D24G, D24G/K70R/K111E/N121S secreted by Pichia pastoris show decreased thermostability compared with those expressed in Escherichia coli, correspondingly. This reduction in residual activity might be ascribed to the N-glycosylation of phy168 in Pichia pastoris [Bacillus subtilis]
Names used: phy168 [Bacillus subtilis]